hpo-13, Protein HPO-13 (Caenorhabditis elegans)

Lipid-related gene in the LIPID MAPS Proteome Database (LMP007936). Gene ID 173305. UniProt Q8WQB2, Q6EUT4, Q6EUT3.

Synonyms: CELE_Y105E8A.10
Catalytic Activity: D-glucosyl-N-acylsphingosine + H(2)O = D- glucose + N-acylsphingosine.
Function: Non-lysosomal glucosylceramidase that catalyzes the conversion of glucosylceramide to free glucose and ceramide.
Similarity: Belongs to the non-lysosomal glucosylceramidase family.
Subcellular Location: Cell membrane .
GO function: glucosylceramidase activity (IEA)
GO process: glucosylceramide catabolic process (IEA)
GO component: integral component of membrane (IEA); plasma membrane (IEA)
Domains: Beta-glucosidase, GBA2 type; Beta-glucosidase, GBA2 type, N-terminal; Glucosylceramidase; Six-hairpin glycosidase-like